Pathway: L-alanine degradation via transaminase pathway
Organism: Dictyostelium discoideum (Social amoeba)

Class: Amino-acid degradation

Sub-pathway: pyruvate from L-alanine
Step 1 of 1: Probable alanine aminotransferase, mitochondrial, gene gpt, UniProt Q54MJ7, EC 2.6.1.2
  L-alanine + 2-oxoglutarate = pyruvate + L-glutamate [RHEA:19453]
  Cofactors: pyridoxal 5'-phosphate
  Location: Mitochondrion matrix
